Reaction: H(+) (MNXM1) + 2 AMP (MNXM728294) = 5'-O-phosphonoadenylyl-(3'->5')-adenosine (MNXM588676) + H2O (WATER)
Mass and charge balanced.

The same reaction in each source database:
- KEGG: 5'-O-Phosphonoadenylyl-(3'->5')-adenosine + H2O <=> 2 AMP
- MetaCyc: 5'-O-phosphonoadenylyl-(3'->5')-adenosine + H2O => 2 AMP + H+
- Rhea: 5'-O-phosphonoadenylyl-(3'->5')-adenosine + H2O = 2 AMP + H(+)
- ModelSEED: H2O + 5'-O-phosphonoadenylyl-(3'->5')-adenosine = 2 AMP + H+

Names: 5'-O-phosphonoadenylyl-(3'->5')-adenosine phosphohydrolase; pApA phosphodiesterase
EC numbers: 3.1.4.60 (pApA phosphodiesterase); 3.1.4.g
Source identifiers: KEGG R12346, MetaCyc RXN-19815, Rhea 59180, ModelSEED rxn44366
MetaNetX MNXR171268
